D-glucosamine 6-phosphate + NADP(+) = 2-amino-2-deoxy-6-phospho-D-glucono-1,5-lactone + NADPH + 2 H(+)
Rhea reaction RHEA:62088

Left side:
- D-glucosamine 6-phosphate [2-ammonio-2-deoxy-D-glucopyranose 6-phosphate(1−)]: CHEBI:58725; formula C6H13NO8P, charge -1; SMILES [NH3+][C@H]1C(O)O[C@H](COP(=O)([O-])[O-])[C@@H](O)[C@@H]1O
- NADP(+) [NADP(3−)]: CHEBI:58349; formula C21H25N7O17P3, charge -3; SMILES NC(=O)c1ccc[n+]([C@@H]2O[C@H](COP(=O)([O-])OP(=O)([O-])OC[C@H]3O[C@@H](n4cnc5c(N)ncnc54)[C@H](OP(=O)([O-])[O-])[C@@H]3O)[C@@H](O)[C@H]2O)c1
Right side:
- 2-amino-2-deoxy-6-phospho-D-glucono-1,5-lactone [2-amino-2-deoxy-6-O-phosphonato-D-glucono-1,5-lactone(2−)]: CHEBI:145423; formula C6H10NO8P, charge -2; SMILES N[C@H]1C(=O)O[C@H](COP(=O)([O-])[O-])[C@@H](O)[C@@H]1O
- NADPH [NADPH(4−)]: CHEBI:57783; formula C21H26N7O17P3, charge -4; SMILES NC(=O)C1=CN([C@@H]2O[C@H](COP(=O)([O-])OP(=O)([O-])OC[C@H]3O[C@@H](n4cnc5c(N)ncnc54)[C@H](OP(=O)([O-])[O-])[C@@H]3O)[C@@H](O)[C@H]2O)C=CC1
- 2 x H(+) [hydron]: CHEBI:15378; formula H, charge 1; SMILES [H+]
Reaction SMILES (left to right): [NH3+][C@H]1C(O)O[C@H](COP(=O)([O-])[O-])[C@@H](O)[C@@H]1O.NC(=O)C1=CC=C[N+]([C@@H]2O[C@H](COP(=O)([O-])OP(=O)([O-])OC[C@H]3O[C@@H](N4C=NC5=C4N=CN=C5N)[C@H](OP(=O)([O-])[O-])[C@@H]3O)[C@@H](O)[C@H]2O)=C1>>N[C@H]1C(=O)O[C@H](COP(=O)([O-])[O-])[C@@H](O)[C@@H]1O.NC(=O)C1=CN([C@@H]2O[C@H](COP(=O)([O-])OP(=O)([O-])OC[C@H]3O[C@@H](N4C=NC5=C4N=CN=C5N)[C@H](OP(=O)([O-])[O-])[C@@H]3O)[C@@H](O)[C@H]2O)C=CC1.[H+].[H+]
Status: approved, chemically balanced.

Enzymes curated in Swiss-Prot (3 proteins, 3 organisms):
- Mus musculus (Mouse): H6pd, GDH/6PGL endoplasmic bifunctional protein (Q8CFX1; physiological direction left-to-right; experimental; PMID:12831846)
- Homo sapiens (Human): H6PD, GDH/6PGL endoplasmic bifunctional protein (O95479; physiological direction left-to-right; by similarity)
- Oryctolagus cuniculus (Rabbit): H6PD, GDH/6PGL endoplasmic bifunctional protein (P56201; physiological direction left-to-right; by similarity)

Literature: PMID:12831846
